Azetidyl-2-carboxylic acid (cpd05183) in ModelSEED biochemistry

formula C4H7NO2, charge 0, mass 100.0; SMILES O=C([O-])[C@@H]1CC[NH2+]1; InChIKey IADUEWIQBXOCDZ-VKHMYHEASA-N

Synonyms: (S)-(-)-azetidine-2-carboxylate; (S)-azetidine-2-carboxylate; (S)-(-)-Azetidine-2-carboxylic acid; Azetidine-2-carboxylic acid; Azetidinecarboxylic acid; L-Azetidine 2-carboxylic acid; L-azetidine-2-carboxylate; azetidine-2-carboxylate

KEGG C08267; MetaCyc CPD-20867, CPD0-1104

Formed in:
- 2-hydroxy-4-amino butylate => H2O + Azetidyl-2-carboxylic acid (rxn48099)
Consumed in:
- Acetyl-CoA + Azetidyl-2-carboxylic acid <=> CoA + H+ + (2S)-1-acetylazetidine-2-carboxylate (rxn46229)